TAB1: innate immunity interactions
Curated in InnateDB. Organism: Homo sapiens.

GRK5 physically associates with MAP3K7IP1 (physical association). pull down, epithelial cell, breast adenocarcinoma cell line, PMID 22952844